EC 2.1.1.B118: sterol 4-C-methyltransferase (BRENDA)
Reaction: S-adenosyl-L-methionine + a 3-oxosterol = S-adenosyl-L-homocysteine + a 4-methyl-3-oxosterol
Class: Transferases > Transferring one-carbon groups > Methyltransferases
Synonyms: 4-SMT, H14E04, SMTR-1, sterol 4-C-methyltransferase, sterol A-ring methylase

Zhou, W.; Fisher, P.M.; Vanderloop, B.H.; Shen, Y.; Shi, H.; Maldonado, A.J.; Leaver, D.J.; Nes, W.D. A nematode sterol C4alpha-methyltransferase catalyzes a new methylation reaction responsible for sterol diversity (2019), J. Lipid Res., 61, 192-204 .
Organisms: Caenorhabditis elegans
Protein: strm-1 (Q9TYP1)
Substrates and products: 3-keto-enol tautomerism mechanism linked to SAM-dependent methylation. Products show C4alpha configuration. No substrates: cholesterol, lathosterol, cholestanol or zymosterol, cholest-1-ene-3-one, cholest-4-ene-3-one and cholest-4-enol; S-adenosyl-L-methionine + cholest-3-one -> S-adenosyl-L-homocysteine + 4alpha-methyl-cholest-3-one; S-adenosyl-L-methionine + cholest-5-en-3-one -> S-adenosyl-L-homocysteine + 4alpha-methyl-cholest-5-en-3-one; S-adenosyl-L-methionine + cholest-7-en-3-one -> S-adenosyl-L-homocysteine + 4alpha-methyl-cholest-7-en-3-one (i.e. lathosterone); S-adenosyl-L-methionine + cholestanone -> S-adenosyl-L-homocysteine + 4alpha-methyl-cholestanone
Function: physiological function (reaction mechanism of C4-methyl sterol formation is a two-step process of bound 3-oxo sterol undergoing active site isomerization to the 4-enol intermediate that is methylated by SAM in a stereoselective manner to yield the C4alpha- (equatorial) methyl group, followed by rearrangement of the enol back to the 3-oxo form)
Subunits: x * 37800, calculated from sequence
Cloning: expression in Escherichia coli
Names used: 4-SMT; H14E04; SMTR-1